Ubiquinone biosynthesis in Drosophila persimilis (Fruit fly)

Class: Cofactor biosynthesis

Member: Ubiquinone biosynthesis protein COQ4 homolog, mitochondrial, gene GL15483, UniProt B4H6M2, EC 4.1.1.130
  a 4-hydroxy-3-methoxy-5-(all-trans-polyprenyl)benzoate + H(+) = a 2-methoxy-6-(all-trans-polyprenyl)phenol + CO2 [RHEA:81179]
  Cofactors: Zn(2+)
  Location: Mitochondrion inner membrane; Peripheral membrane protein; Matrix side
  Evidence for the pathway: by sequence model
